Reaction catalysed:
- gentamicin C1a + acetyl-CoA = N(2')-acetylgentamicin C1a + CoA + H(+)
Rhea reactions: gentamicin C1a + acetyl-CoA = N(2')-acetylgentamicin C1a + CoA + H(+) (RHEA:24516)

Swiss-Prot proteins (1 in 1 organisms):
- Providencia stuartii: aac (Q52424)

This is EC 2.3.1.59, gentamicin 2'-N-acetyltransferase.
Other names: gentamycin acetyltransferase II
Class: Transferases (EC 2.-.-.-) > Acyltransferases (EC 2.3.-.-) > Transferring groups other than amino-acyl groups (EC 2.3.1.-)
Comments:
- The antibiotics gentamicin A, sisomicin, tobramycin, paromomycin, neomycin B, kanamycin B and kanamycin C can also act as acceptors.
